hsa-miR-183-5p
Homo sapiens, DIANA-TarBase

Experimentally supported targets (124):
- TDRD7 (tudor domain containing 7)
- ATP6V1B2 (ATPase H+ transporting V1 subunit B2)
- CCDC50 (coiled-coil domain containing 50)
- MCM4 (minichromosome maintenance complex component 4)
- TTF2 (transcription termination factor 2)
- KCTD13 (potassium channel tetramerization domain containing 13)
- AFF4 (ALF transcription elongation factor 4)
- PAK1 (p21 (RAC1) activated kinase 1)
- FKBP4 (FKBP prolyl isomerase 4)
- INSIG1 (insulin induced gene 1)
- MCL1 (MCL1 apoptosis regulator, BCL2 family member)
- TNRC6B (trinucleotide repeat containing adaptor 6B)
- CCNB1 (cyclin B1)
- EMC3 (ER membrane protein complex subunit 3)
- CHMP2B (charged multivesicular body protein 2B)
- CAPNS1 (calpain small subunit 1)
- GATA6 (GATA binding protein 6)
- FHIP2A (FHF complex subunit HOOK interacting protein 2A)
- SLC16A7 (solute carrier family 16 member 7)
- PROX1 (prospero homeobox 1)
- ATAD1 (ATPase family AAA domain containing 1)
- ZFHX4 (zinc finger homeobox 4)
- CHPF2 (chondroitin polymerizing factor 2)
- CLOCK (clock circadian regulator)
- EIF2AK2 (eukaryotic translation initiation factor 2 alpha kinase 2)
- MED21 (mediator complex subunit 21)
- BAZ1B (bromodomain adjacent to zinc finger domain 1B)
- SLC5A3 (solute carrier family 5 member 3)
- CHD2 (chromodomain helicase DNA binding protein 2)
- MYO10 (myosin X)
- PTPN4 (protein tyrosine phosphatase non-receptor type 4)
- MCFD2 (multiple coagulation factor deficiency 2, ER cargo receptor complex subunit)
- RBM12B (RNA binding motif protein 12B)
- RPIA (ribose 5-phosphate isomerase A)
- TNRC6A (trinucleotide repeat containing adaptor 6A)
- STK40 (serine/threonine kinase 40)
- COMMD8 (COMM domain containing 8)
- MED13 (mediator complex subunit 13)
- CD274 (CD274 molecule)
- CELF1 (CUGBP Elav-like family member 1)
- EI24 (EI24 autophagy associated transmembrane protein)
- NAA30 (N-alpha-acetyltransferase 30, NatC catalytic subunit)
- MBNL2 (muscleblind like splicing regulator 2)
- NTN4 (netrin 4)
- HS2ST1 (heparan sulfate 2-O-sulfotransferase 1)
- EEF2 (eukaryotic translation elongation factor 2)
- EFR3A (EFR3 homolog A)
- PLCB4 (phospholipase C beta 4)
- ABCD3 (ATP binding cassette subfamily D member 3)
- ANAPC2 (anaphase promoting complex subunit 2)
- ZBTB1 (zinc finger and BTB domain containing 1)
- TET3 (tet methylcytosine dioxygenase 3)
- KLF6 (KLF transcription factor 6)
- ECPAS (Ecm29 proteasome adaptor and scaffold)
- RAB5B (RAB5B, member RAS oncogene family)
- POLR1B (RNA polymerase I subunit B)
- ITGA5 (integrin subunit alpha 5)
- EGR1 (early growth response 1)
- SERAC1 (serine active site containing 1)
- ZNF121 (zinc finger protein 121)
- ATXN1L (ataxin 1 like)
- KMT2D (lysine methyltransferase 2D)
- PAG1 (phosphoprotein membrane anchor with glycosphingolipid microdomains 1)
- CCDC93 (CCC complex scaffolding subunit CCDC93)
- TMEM170A (transmembrane protein 170A)
- PFN2 (profilin 2)
- TTC3 (tetratricopeptide repeat domain 3)
- ZNF770 (zinc finger protein 770)
- PDPR (pyruvate dehydrogenase phosphatase regulatory subunit)
- ZBTB34 (zinc finger and BTB domain containing 34)
- YAP1 (Yes1 associated transcriptional regulator)
- CTDSP1 (CTD small phosphatase 1)
- COX7C (cytochrome c oxidase subunit 7C)
- EAF1 (ELL associated factor 1)
- CEP295 (centrosomal protein 295)
- B3GNT2 (UDP-GlcNAc:betaGal beta-1,3-N-acetylglucosaminyltransferase 2)
- SMIM14 (small integral membrane protein 14)
- PTEN (phosphatase and tensin homolog)
- ELK4 (ETS transcription factor ELK4)
- CREB3L2 (cAMP responsive element binding protein 3 like 2)
- LRRC58 (leucine rich repeat containing 58)
- ZC3HAV1 (zinc finger CCCH-type containing, antiviral 1)
- PRR14L (proline rich 14 like)
- SH3D19 (SH3 domain containing 19)
- SREK1IP1 (SREK1 interacting protein 1)
- NFYC (nuclear transcription factor Y subunit gamma)
- GRN (granulin precursor)
- HNRNPA1 (heterogeneous nuclear ribonucleoprotein A1)
- TMEM245 (transmembrane protein 245)
- UQCRC1 (ubiquinol-cytochrome c reductase core protein 1)
- SPAG1 (sperm associated antigen 1)
- ALDOA (aldolase, fructose-bisphosphate A)
- ARRDC4 (arrestin domain containing 4)
- RACK1 (receptor for activated C kinase 1)
- PCYOX1 (prenylcysteine oxidase 1)
- KCTD20 (potassium channel tetramerization domain containing 20)
- JAG1 (jagged canonical Notch ligand 1)
- PRRG4 (proline rich and Gla domain 4)
- ITGB8 (integrin subunit beta 8)
- TPM3 (tropomyosin 3)
- EIF3A (eukaryotic translation initiation factor 3 subunit A)
- ARMCX5 (armadillo repeat containing X-linked 5)
- DMWD (DM1 locus, WD repeat containing)
- NR3C1 (nuclear receptor subfamily 3 group C member 1)
- RABGAP1 (RAB GTPase activating protein 1)
- EIF2B1 (eukaryotic translation initiation factor 2B subunit alpha)
- UBXN7 (UBX domain protein 7)
- ANKRD28 (ankyrin repeat domain 28)
- APOL2 (apolipoprotein L2)
- TNRC18 (trinucleotide repeat containing 18)
- TUT1 (terminal uridylyl transferase 1, U6 snRNA-specific)
- IRF4 (interferon regulatory factor 4)
- USP19 (ubiquitin specific peptidase 19)
- SAFB (scaffold attachment factor B)
- NRAS (NRAS proto-oncogene, GTPase)
- RIC1 (RIC1 partner of RAB6A GEF complex)
- TEX10 (testis expressed 10)
- MAP3K2 (mitogen-activated protein kinase kinase kinase 2)
- SLC20A1 (solute carrier family 20 member 1)
- PKD2 (polycystin 2, transient receptor potential cation channel)
- PTPRJ (protein tyrosine phosphatase receptor type J)
- FOXK2 (forkhead box K2)
- FBXO11 (F-box protein 11)
- HADHB (hydroxyacyl-CoA dehydrogenase trifunctional multienzyme complex subunit beta)
